Organism: Pseudomonas aeruginosa PAO1
Location: Cytoplasmic
General function: regulation of transcription, DNA-templated
Specific function: sequence-specific DNA binding transcription factor activity

Gene Ontology
Function: sequence-specific DNA binding transcription factor activity
Process: regulation of transcription, DNA-templated

Protein: probable transcriptional regulator (PA2930)